MNXR164108: reaction in the MetaNetX namespace

Reaction: an apoaequorin + 3 Ca(2+) + a coelenteramide = a ground state blue fluorescent protein
Not balanced or not checked.
Compounds:
- an apoaequorin (MNXM1096755; metacycM:Apoaequorins)
- Ca(2+) (MNXM128; chebi:29108), Ca, charge 2, SMILES [Ca+2]
- a coelenteramide (MNXM743851; metacycM:Coelenteramides), C19H14N3O*3, charge 0, SMILES [*]CC1=NC(C2=CC=C([*])C=C2)=CN=C1NC(=O)CC1=CC=C([*])C=C1
- a ground state blue fluorescent protein (MNXM1096768; metacycM:BFP), C19H14Ca3N3O*4, charge 6, SMILES [*]CC1=N(~[*](~[Ca+2])(~[Ca+2])~[Ca+2])C(C2=CC=C([*])C=C2)=CN=C1NC(=O)CC1=CC=C([*])C=C1

The same reaction in each source database:
- MetaCyc RXN-18869: a ground state blue fluorescent protein => an apoaequorin + a coelenteramide + 3 Ca2+
